HM13 (Homo sapiens): relations recorded in Comparative Toxicogenomics Database
Pathway Commons computed the links between genes from records about chemicals. Many just mean that two genes share a chemical or a treatment in the cited papers.

HM13 has its expression controlled by FGF2 [PMID 37664457]; INS [PMID 28628672]; PPARA [PMID 19710929].
HM13 has its state changed by CYP1A2 [PMID 1302044, 18951874, 31132250]; CYP2E1 [PMID 1302044, 18951874].
HM13 is affected by 17beta-estradiol [PMID 16705744]; 17beta-hydroxy-5alpha-androstan-3-one [PMID 29581250]; 3-isobutyl-1-methyl-7H-xanthine [PMID 28628672]; 4,4'-sulfonyldiphenol [PMID 28628672]; 5-fluorouracil [PMID 16584549]; Arsenic Trioxide [PMID 25419056]; Bisphenol B [PMID 34186270]; CH-223191 [PMID 29704546]; FR900359 [PMID 37730182]; Glyphosate [PMID 35377194]; aflatoxin B1 [PMID 30157460]; atrazine [PMID 22378314]; benzo[a]pyrene [PMID 26238291, 27901495]; benzo[e]pyrene [PMID 30157460]; bisphenol A [PMID 21786754, 30903817, 34186270]; bisphenol F [PMID 34186270]; cadmium dichloride [PMID 26472689]; cyclosporin A [PMID 20106945, 21632981, 25562108, 27989131]; decabromodiphenyl ether [PMID 24834073]; dexamethasone [PMID 28628672]; diuron [PMID 35967413]; genistein [PMID 16705744]; indometacin [PMID 28628672]; ivermectin [PMID 32959892]; methapyrilene [PMID 30157460].
HM13 is affected by nickel atom [PMID 24768652]; ozone [PMID 35430440]; paracetamol [PMID 29067470]; pirinixic acid [PMID 19710929]; silicon dioxide [PMID 25895662]; sulindac sulfide [PMID 17932033]; thapsigargin [PMID 22378314]; theophylline; tunicamycin [PMID 22378314]; valproic acid [PMID 23179753, 25979313].